EC 3.1.2 (BRENDA)
BRENDA pathways: 3-phenylpropionate degradation; lipid metabolism
KEGG pathways: Benzoate degradation; Biosynthesis of unsaturated fatty acids; Fatty acid elongation; Limonene and pinene degradation; Microbial metabolism in diverse environments
MetaCyc pathways: (R)- and (S)-3-hydroxybutanoate biosynthesis (engineered); 2-deoxy-D-ribose degradation II; 2-methylketone biosynthesis; 3-hydroxyquinaldate biosynthesis; 5-hydroxymethylfurfural degradation; L-isoleucine degradation III (oxidative Stickland reaction); actinorhodin biosynthesis; acylceramide biosynthesis and processing; bacterial bioluminescence; benzoate fermentation (to acetate and cyclohexane carboxylate); benzoyl-CoA degradation III (anaerobic); brominated pyrroles biosynthesis; crotonate fermentation (to acetate and cyclohexane carboxylate); cutin biosynthesis; dapdiamides biosynthesis; furfural degradation; gamma-butyrobetaine degradation I; gamma-butyrobetaine degradation III; holomycin biosynthesis; methyl ketone biosynthesis (engineered); oleate beta-oxidation; oleate beta-oxidation (thioesterase-dependent, yeast); phosalacine biosynthesis; phosphinothricin tripeptide biosynthesis; propanoate fermentation to 2-methylbutanoate; pyoluteorin biosynthesis; pyrrolomycin biosynthesis; quinoxaline-2-carboxylate biosynthesis; salicylate biosynthesis III; sitosterol degradation to androstenedione; sporopollenin precursors biosynthesis; stearate biosynthesis I (animals); stearate biosynthesis III (fungi); suberin monomers biosynthesis; vernolate biosynthesis III